Regulated operon: thrS
Organism: Bacillus subtilis 168
Source: DBTBS 4.1

Genes
Genes Synonyms Direction Genome position Function COG ID
thrS
- 2959257..2961188 COG0441J

Operon evidence: Northern blotting (2.3 kb transcript)
Reference: Putzer H, et al. (1992), Grundy FJ & Henkin TM (1993), Wipat A, et al. (1996)
Comments: Runoff transcription, Northern blotting, and S1 nuclease mapping also showed a 280 bp transcript, presumably due to transcriptional termination at the stem-loop in front of thrS caused by binding of uncharged tRNA-Thr to the T-box sequence motif. The tRNA anticodon binds to the ACC codon in the sequence UUUACCGCC in the thrS leader mRNA.

Promoters

Binding factor Regulation Location Absolute position Binding seq.(cis-element) Experimental evidence
SigA Promoter -42:+20 2961475..2961536 GCGATCGTGTTGATTTTTTGGATTGAACAATTTATAATACATAGGAGATTAAGAAAGACACA Gendron N, et al. (1994): PE RO
TrnI-Thr Positive ND 2961251..2961285 TTTGCGGAAAAAAGGGTGGAACCACGATTCCGTTT Putzer H, et al. (1992): RG SDM, Western blot
Gendron N, et al. (1994): RO OV RG DP NB
Putzer H, et al. (1995): DP RG SDM
Putzer H, et al. (2002): RO RG

Terminator

Terminator sequence Absolute position Position from stop codon Free energy [kcal/mol] Downstream of
ATTCCGTTTATTCAACCTCGTCCCTTTCATAGGGGGCGGGGTTTTTATATGCAAAA
               >>>>>>>>>>      <<<<<<<<<<
2961219..2961244
-1987..-1962
-19.3
thrS
AAAAAGCATGATCTCATTGAAGAGATCATGCTTTTTTTATTTCTCT
     >>>>>>>>>>      <<<<<<<<<<
2959222..2959247
10..35
-17.9
thrS
